EC 4.2.1.134: very-long-chain (3R)-3-hydroxyacyl-CoA dehydratase (BRENDA)
Reaction: a very-long-chain (3R)-3-hydroxyacyl-CoA = a very-long-chain trans-2,3-dehydroacyl-CoA + H2O
Class: Lyases > Carbon-oxygen lyases > Hydro-lyases
Synonyms: 3-hydroxyacyl-CoA dehydratase, fatty acyl-CoA dehydratase, HACD1, HACD2, HACD3, HACD4, PAS2, PASTICCINO2, PHS1, very-long-chain (3R)-3-hydroxyacyl-[acyl-carrier protein] dehydratase, very-long-chain hydroxy fatty acyl-CoA dehydratase
KEGG pathways: Biosynthesis of unsaturated fatty acids; Fatty acid elongation
MetaCyc pathways: (4Z,7Z,10Z,13Z,16Z)-docosa-4,7,10,13,16-pentaenoate biosynthesis II (4-desaturase); (4Z,7Z,10Z,13Z,16Z)-docosapentaenoate biosynthesis (6-desaturase); (9Z)-tricosene biosynthesis; 4-oxopentanoate degradation; arachidonate biosynthesis I (6-desaturase, lower eukaryotes); arachidonate biosynthesis III (6-desaturase, mammals); arachidonate biosynthesis IV (8-detaturase, lower eukaryotes); arachidonate biosynthesis V (8-detaturase, mammals); docosahexaenoate biosynthesis I (lower eukaryotes); docosahexaenoate biosynthesis III (6-desaturase, mammals); docosahexaenoate biosynthesis IV (4-desaturase, mammals); fatty acid beta-oxidation I (generic); fatty acid beta-oxidation II (plant peroxisome); fatty acid beta-oxidation IV (unsaturated, even number); fatty acid beta-oxidation VI (mammalian peroxisome); fatty acid beta-oxidation VII (yeast peroxisome); hydroxylated fatty acid biosynthesis (plants); icosapentaenoate biosynthesis I (lower eukaryotes); icosapentaenoate biosynthesis II (6-desaturase, mammals); icosapentaenoate biosynthesis III (8-desaturase, mammals); icosapentaenoate biosynthesis V (8-desaturase, lower eukaryotes); juniperonate biosynthesis; methyl ketone biosynthesis (engineered); polyhydroxydecanoate biosynthesis; sciadonate biosynthesis; stearate biosynthesis I (animals); ultra-long-chain fatty acid biosynthesis; very long chain fatty acid biosynthesis I; very long chain fatty acid biosynthesis II
BRENDA pathways: arachidonate biosynthesis

Ikeda, M.; Kanao, Y.; Yamanaka, M.; Sakuraba, H.; Mizutani, Y.; Igarashi, Y.; Kihara, A. Characterization of four mammalian 3-hydroxyacyl-CoA dehydratases involved in very long-chain fatty acid synthesis (2008), FEBS Lett., 582, 2435-2440.
Organisms: Homo sapiens
Substrates and products: 3-hydroxypalmitoyl-CoA -> 2,3-trans-hexadecenoyl-CoA + H2O
KM: 0.0068 mM for 3-hydroxypalmitoyl-CoA (isoform HCAD4, in 50 mM HEPES-NaOH (pH 7.4), 150 mM NaCl, 10% (v/v) glycerol, 1 mM dithiothreitol, 1 mM phenylmethylsulfonyl fluoride, at 37°C); 0.0336 mM for 3-hydroxypalmitoyl-CoA (isoform HCAD1, in 50 mM HEPES-NaOH (pH 7.4), 150 mM NaCl, 10% (v/v) glycerol, 1 mM dithiothreitol, 1 mM phenylmethylsulfonyl fluoride, at 37°C); 0.0495 mM for 3-hydroxypalmitoyl-CoA (isoform HCAD3, in 50 mM HEPES-NaOH (pH 7.4), 150 mM NaCl, 10% (v/v) glycerol, 1 mM dithiothreitol, 1 mM phenylmethylsulfonyl fluoride, at 37°C); 0.1217 mM for 3-hydroxypalmitoyl-CoA (isoform HCAD2, in 50 mM HEPES-NaOH (pH 7.4), 150 mM NaCl, 10% (v/v) glycerol, 1 mM dithiothreitol, 1 mM phenylmethylsulfonyl fluoride, at 37°C)
Localisation: endoplasmic reticulum
Source tissue: HeLa cell
Subunits: x * 54900, EGFP-tagged HACD4 isoform, estimated from amino acid sequence; x * 55800, EGFP-tagged HACD2 isoform, estimated from amino acid sequence; x * 59800, EGFP-tagged HACD1 isoform, estimated from amino acid sequence; x * 70600, EGFP-tagged HACD3 isoform, estimated from amino acid sequence
Molecular weight: 54900 Da (x * 54900, EGFP-tagged HACD4 isoform, estimated from amino acid sequence); 55800 Da (x * 55800, EGFP-tagged HACD2 isoform, estimated from amino acid sequence); 59800 Da (x * 59800, EGFP-tagged HACD1 isoform, estimated from amino acid sequence); 70600 Da (x * 70600, EGFP-tagged HACD3 isoform, estimated from amino acid sequence)
Cloning: expressed in Saccharomyces cerevisiae strain SAY32
Names used: 3-hydroxyacyl-CoA dehydratase; HACD1 (isoform); HACD2 (isoform); HACD3 (isoform); HACD4 (isoform)

Kihara, A.; Sakuraba, H.; Ikeda, M.; Denpoh, A.; Igarashi, Y. Membrane topology and essential amino acid residues of Phs1, a 3-hydroxyacyl-CoA dehydratase involved in very long-chain fatty acid elongation (2008), J. Biol. Chem., 283, 11199-11209.
Organisms: Saccharomyces cerevisiae
Natural substrates and products: 3-hydroxyacyl-CoA -> 2,3-trans-enoyl-CoA + H2O
Substrates and products: 3-hydroxypalmitoyl-CoA -> 2,3-trans-hexadecenoyl-CoA + H2O
Function: malfunction (reduced enzyme levels result in significant impairment of the conversion of ceramide to inositol phosphorylceramide, cause an accumulation of ceramide and a reduction in complex sphingolipids); metabolism (the enzyme catalyzes the third reaction of the four-step cycle in the elongation of very long-chain fatty acids)
Localisation: membrane (a membranespanning protein that traverses the membrane six times and has an N-terminus and C-terminus facing the cytosol)
Post-translational modification: glycoprotein
Variants: E116A (phytosphingosine accumulates at low levels in the mutant compared with wild type cells); E156A (inactive, the mutant cannot suppress phytosphingosine accumulation, although the protein is expressed normally); E60A (phytosphingosine accumulates at low levels in the mutant compared with wild type cells); F145A (phytosphingosine accumulates at low levels in the mutant compared with wild type cells); G152A (mutant with reduced activity, the mutant cannot suppress phytosphingosine accumulation, although the protein is expressed normally); L12A (phytosphingosine accumulates at low levels in the mutant compared with wild type cells); N16A (phytosphingosine accumulates at low levels in the mutant compared with wild type cells); P150A (phytosphingosine accumulates at low levels in the mutant compared with wild type cells); P188A (phytosphingosine accumulates at low levels in the mutant compared with wild type cells); Q200A (phytosphingosine accumulates at low levels in the mutant compared with wild type cells); Q54A (phytosphingosine accumulates at low levels in the mutant compared with wild type cells); Q79A (inactive, the mutant cannot suppress phytosphingosine accumulation, although the protein is expressed normally); R119A (phytosphingosine accumulates at low levels in the mutant compared with wild type cells); R141A (mutant with reduced activity, the mutant cannot suppress phytosphingosine accumulation, although the protein is expressed normally); R201A (phytosphingosine accumulates at low levels in the mutant compared with wild type cells); R83A (mutant with reduced activity, the mutant cannot suppress phytosphingosine accumulation, although the protein is expressed normally); W124A (phytosphingosine accumulates at low levels in the mutant compared with wild type cells); W23A (phytosphingosine accumulates at low levels in the mutant compared with wild type cells); Y142A (phytosphingosine accumulates at low levels in the mutant compared with wild type cells); Y149A (inactive, the mutant cannot suppress phytosphingosine accumulation, although the protein is expressed normally); Y15A (phytosphingosine accumulates at low levels in the mutant compared with wild type cells)
Names used: 3-hydroxyacyl-CoA dehydratase; PHS1

Bach, L.; Gissot, L.; Marion, J.; Tellier, F.; Moreau, P.; Satiat-Jeunemaitre, B.; Palauqui, J.C.; Napier, J.A.; Faure, J.D. Very-long-chain fatty acids are required for cell plate formation during cytokinesis in Arabidopsis thaliana (2011), J. Cell Sci., 124, 3223-3234.
Organisms: Arabidopsis thaliana
Protein: PAS2 (Q8VZB2)
Substrates and products: 3-hydroxyacyl-CoA -> enoyl-CoA + H2O
Inhibitors (-): flufenacet
Function: malfunction (mutation in the pas2 gene causes a reduction of very-long-chain fatty acids levels that lead to specific accumulation of cells in late mitosis with delayed, unfinished or abnormal cell plates)
Source tissue: root
Names used: 3-hydroxyacyl-CoA dehydratase; PAS2 (PASTICCINO 2, gene name)

Bach, L.; Michaelson, L.V.; Haslam, R.; Bellec, Y.; Gissot, L.; Marion, J.; Da Costa, M.; Boutin, J.P.; Miquel, M.; Tellier, F.; Domergue, F.; Markham, J.E.; Beaudoin, F.; Napier, J.A.; Faure, J.D. The very-long-chain hydroxy fatty acyl-CoA dehydratase PASTICCINO2 is essential and limiting for plant development (2008), Proc. Natl. Acad. Sci. USA, 105, 14727-14731.
Organisms: Arabidopsis thaliana
Protein: ecotype Col-0
Substrates and products: 3-hydroxyacyl-CoA -> 2,3-trans-enoyl-CoA + H2O
Function: malfunction (complete loss of enzyme function is embryo lethal. The pas2-1 mutant is characterized by a general reduction of very-long-chain fatty acid pools in seed storage triacylglycerols, cuticular waxes, and complex sphingolipids); physiological function (the enzyme is essential and limiting for Arabidopsis development. Enzyme-derived very-long-chain fatty acid homeostasis is required for specific developmental processes. The enzyme is involved in 3-hydroxy acyl-coa dehydration during very-long-chain fatty acid elongation)
Localisation: endoplasmic reticulum (the enzyme is specifically associated in the endoplasmic reticulum with the enoyl-CoA reductase CER10)
Cloning: expressed in Nicotiana benthamiana and Arabidopsis thaliana epidermal cells
Names used: fatty acyl-CoA dehydratase; PAS2; PASTICCINO2; very-long-chain hydroxy fatty acyl-CoA dehydratase

Liang, Y.; Liu, Y.; Tang, J.; Ma, J.; Cheng, J.; Daroch, M. Transcriptomic profiling and gene disruption revealed that two genes related to Pufas/DHA biosynthesis may be essential for cell growth of Aurantiochytrium sp. (2018), Mar. Drugs, 16, 310-324 .
Organisms: Aurantiochytrium sp.
Protein: A0A345DF76 (A0A345DF76)
Natural substrates and products: additional information; comment, then products: the very-long-chain (3R)-3-hydroxyacyl-CoA dehydratase catalyzes fatty acid elongation from C20:5 to C22:5 (not stated); additional information; comment, then products: PKUSW7 the very-long-chain (3R)-3-hydroxyacyl-CoA dehydratase catalyzes fatty acid elongation from C20:5 to C22:5 (not stated)
Substrates and products: the very-long-chain (3R)-3-hydroxyacyl-CoA dehydratase catalyzes fatty acid elongation from C20:5 to C22:5; products: (not stated); the very-long-chain (3R)-3-hydroxyacyl-CoA dehydratase catalyzes fatty acid elongation from C20:5 to C22:5; products: PKUSW7
Function: metabolism the enzyme is involved in the fatty acid synthesis, pathway overview. De novo assembly and functional annotation of Aurantiochytrium transcriptome and library screening to determinthe enzymes important for docosahexenoic acid biosynthesis, overview; physiological function the enzyme is involved in fatty acid synthesis. The very-long-chain (3R)-3-hydroxyacyl-CoA dehydratase catalyzes fatty acid elongation from C20:5 to C22:5. The enzyme activity is correlated to the docosahexenoic acid (DHA) content, reduction of enzyme expression leads to reduced DHA
Expression: significantly lower expression levels of the gene PH when salinity decreases to less than 100% seawater (down-regulated)
Variants: construction of an enzyme deletion mutant DELTAPH, phenotype, overview
Cloning: gene PH, de novo assembly and functional annotation of Aurantiochytrium transcriptome and library screening, sequence comparisons, quantitative real-time PCR expression analysis, gene PH expression pattern analysis
Application: biotechnology the enzyme is a potential target for biotechnological optimization of the production of docosahexenoic acid (DHA) in the Aurantiochytrium sp. thraustochytrid strain PKUSW7 Aurantiochytrium sp.

Morineau, C.; Gissot, L.; Bellec, Y.; Hematy, K.; Tellier, F.; Renne, C.; Haslam, R.; Beaudoin, F.; Napier, J.; Faure, J.D. Dual fatty acid elongase complex interactions in Arabidopsis (2016), PLoS ONE, 11, e0160631 .
Organisms: Arabidopsis thaliana, Saccharomyces cerevisiae
Protein: At5g59770 (Q8GW27), PAS2 (Q8VZB2) [Arabidopsis thaliana]; PHS1 (P40857) [Saccharomyces cerevisiae]
Function: evolution (the very-long-chain 3-hydroxyacyl-CoA dehydratase PTPLA sequence is as divergent from very-long-chain 3-hydroxyacyl-CoA dehydratase PAS2 sequence as it is from yeast very-long-chain 3-hydroxyacyl-CoA dehydratase PHS1) [Arabidopsis thaliana]; malfunction (loss of function of the elongase 3 hydroxyacyl-CoA dehydratase PHS1 in yeast prevents growth and induces cytokinesis defects. Protein tyrosine phosphatase-like (PTPLA) is able to restore yeast phs1 growth and very long chain fatty acids (VLCFAs) elongation, phenotype of the PTPLA complementation of Tet-PHS1 mutant. The absence of the dehydratase PHS1 blocks fatty acid elongation and leads to reduced VLCFA levels in yeast. As a corollary, phytosphingosine (PHS) level is enhanced since VLCFA are required for sphingolipids synthesis. PTPLA expression in Tet-PHS1+DOX is able to reduce PHS levels and induce VLCFA elongation to wild-type levels. The hallmark of acylCoA dehydratase deficiency is the accumulation of the precursors, the 3-hydroxyacyl-CoAs) [Saccharomyces cerevisiae]; malfunction (the hallmark of acylCoA dehydratase deficiency is the accumulation of the precursors, the 3-hydroxyacyl-CoAs) [Arabidopsis thaliana]; malfunction (the hallmark of acylCoA dehydratase deficiency is the accumulation of the precursors, the 3-hydroxyacyl-CoAs. Loss of function of the elongase 3 hydroxyacyl-CoA dehydratase PASTICCINO2 (pas2-1) in plants prevents growth and induces cytokinesis defects. The disruption of VLCFA elongation in pas2-1 mutant induces cell proliferation and abnormal cytokinesis leading to defective differentiation in the apical part and shorter primary root. These developmental defects were linked with reduced VLCFA levels in triglycerides, waxes, sphingolipids and phospholipids. Moreover, the complete loss of PAS2 function is embryo lethal. Protein tyrosine phosphatase-like (PTPLA) is not able to restore the plant pas2-1 defects. The lack of complementation of a null allele of yeast phs1 could be caused by some plant specific determinants of PTPLA activity) [Arabidopsis thaliana]; physiological function (comparative ectopic expression of the two very-long-chain 3-hydroxyacyl-CoA dehydratases PTPLA and PAS2 in their respective domains confirms the existence of two independent elongase complexes based on PAS2 or PTPLA dehydratase that are functionally interacting. The two dehydratases have specific expression profiles in the root with PAS2 mostly restricted to the endodermis, while PTPLA is confined in the vascular tissue and pericycle cells) [Arabidopsis thaliana]; physiological function (comparative ectopic expression of the two very-long-chain 3-hydroxyacyl-CoA dehydratases PTPLA and PAS2 in their respective domains confirms the existence of two independent elongase complexes based on PAS2 or PTPLA dehydratase that are functionally interacting. The two dehydratases have specific expression profiles in the root with PAS2 mostly restricted to the endodermis, while PTPLA is confined in the vascular tissue and pericycle cells. Protein tyrosine phosphatase-like (PTPLA), previously characterized as an inactive dehydratase, is not able to restore the plant pas2-1 defects. Enzyme PTPLA associates with the elongase complex in the endoplasmic reticulum. The specific elongase activity in vascular tissues regulates endodermal VLCFA elongation) [Arabidopsis thaliana]; physiological function (PTPLA expression induces fatty acid elongation in yeast Tet-PHS1 in presence of DOX and in wild-type strain) [Saccharomyces cerevisiae]
Localisation: endoplasmic reticulum (enzyme PTPLA associates with the elongase complex in the endoplasmic reticulum and interacts with the elongase complex subunits) [Arabidopsis thaliana]
Source tissue: cotyledon [Arabidopsis thaliana]; endodermis [Arabidopsis thaliana]; leaf [Arabidopsis thaliana]; enzyme expression analysis, pPAS2:GUS staining is present in mature roots and secondary roots but also expressed in the epidermis of cotyledons and leaves. In mature primary roots, pPAS2:GUS expression profile is specific to the endodermis [Arabidopsis thaliana]; enzyme expression analysis, pPTPLA:GUS staining is specifically localized in mature primary and secondary roots and restricted to the central cylinder. In mature primary roots pPTPLA:GUS appears to be restricted to vascular tissue [Arabidopsis thaliana]; root [Arabidopsis thaliana]; vascular tissue (enzyme PTPLA is specifically expressed in root vascular tissues) [Arabidopsis thaliana]
Cloning: gene MTH12.2 or At5g59770, expression analysis, PTPLA is fused with CYFP- or NYFP- at the N-terminal of the protein prevent potential interference with ER retention signal located at the C-terminal end, transient expression of 35S:mCherry-PTPLA constructs in Nicotiana benthamiana. The subcellular distribution of mCherry-PTPLA shows the characteristic endoplasmic reticulum network which is confirmed by its colocalization with endoplasmic reticulum-localized GFP-PAS2 fusion, in contrary to the PTPLA promoter, the KCR2 promoter is also expressed in cotyledons, leaves and in the meristem of secondary roots [Arabidopsis thaliana]; gene PAS2 or At5g10480, expression analysis, transient expression of GFP-PAS2 fusion constructs in Nicotiana benthamiana endoplasmic reticulum [Arabidopsis thaliana]
Names used: 3 hydroxyacyl-CoA dehydratase [Arabidopsis thaliana, Saccharomyces cerevisiae]; 3-hydroxyacyl-CoA dehydratase [Arabidopsis thaliana, Saccharomyces cerevisiae]; Fatty acid elongase [Arabidopsis thaliana, Saccharomyces cerevisiae]; HCD [Arabidopsis thaliana, Saccharomyces cerevisiae]; PAS2 [Arabidopsis thaliana]; PASTICCINO 2 [Arabidopsis thaliana]; PHS1 [Saccharomyces cerevisiae]; PTPLA [Arabidopsis thaliana]; PTPLA dehydratase [Arabidopsis thaliana]

Ianiri, G.; Abhyankar, R.; Kihara, A.; Idnurm, A. Phs1 and the synthesis of very long chain fatty acids are required for ballistospore formation (2014), PLoS ONE, 9, e105147 .
Organisms: Sporobolomyces sp., Sporobolomyces sp. IAM13481
Protein: PHS1 (V9LTL9) [Sporobolomyces sp., Sporobolomyces sp. IAM13481]
Function: malfunction (an enzyme mutant strain exhibits sensitivity to cell wall stress agents and loss of shooting due to a delay in ballistospore formation. The phs1 deletion mutation in Sporobolomyces causes reduction in 3-hydroxyacyl-CoA dehydratase activity and alters the lipid profiles of the cells, mirror mutant phenotype, overview. Stress phenotypes of the phs1 mutant of Sporobolomyces suggest that defects in other cellular processes can impair the formation of spores, overview) [Sporobolomyces sp.]; physiological function (the 3-hydroxyacyl-CoA dehydratase is required for the third step in very long chain fatty acid biosynthesis. The role of Phs1 in spore dissemination may be primarily in cellular integrity) [Sporobolomyces sp.]
Variants: construction of a Sporobolomyces phs1 mutant strain GI209 by T-DNA insertion. The mutant has less dehydratase activity and a reduction in very long chain fatty acids compared to wild-type. The phs1 mutation in Sporobolomyces causes reduction in 3-hydroxyacyl-CoA dehydratase activity and alters the lipid profiles of the cells. The mutant strain also exhibits sensitivity to cell wall stress agents and loss of shooting due to a delay in ballistospore formation [Sporobolomyces sp.]
Temperature optimum: 30 °C (in vivo assay at) [Sporobolomyces sp.]
Cloning: gene phs1, encoding 3-hydroxyacyl-CoA dehydratase required for the third step in very long chain fatty acid biosynthesis, the Sporobolomyces sp. PHS1 gene complements the essential functions of the Saccharomyces cerevisiae phs1 loss-of-function mutant strain phs1::KanMX/PHS1, transfection using the Agrobacterium tumefaciens system, lipid analysis of the strains [Sporobolomyces sp.]
Names used: PHS1 [Sporobolomyces sp.]